12(13)-EpOME (cpd10523) in ModelSEED biochemistry

formula C18H31O3, charge -1, mass 295.0

Formed in:
- NADPH + O2 + H+ + Linoleate <=> H2O + NADP + 12(13)-EpOME (rxn04862, EC 1.14.13.-, 1.14.14.1)
Consumed in:
- H2O + 12(13)-EpOME <=> 12,13-DHOA (rxn04924, EC 3.3.2.-)